Reaction catalysed:
- FADH2 + NAD(+) = FAD + NADH + 2 H(+)
- FADH2 + NADP(+) = FAD + NADPH + 2 H(+)
Rhea reactions: FADH2 + NAD(+) = FAD + NADH + 2 H(+) (RHEA:30147); FADH2 + NADP(+) = FAD + NADPH + 2 H(+) (RHEA:30151)
Pathways recorded on its proteins:
- Secondary metabolite biosynthesis (1)

Swiss-Prot proteins (6 in 6 organisms):
- Aspergillus nidulans (strain FGSC A4 / ATCC 38163 / CBS 112.46 / NRRL 194 / M139) (Emericella nidulans): ndlE (C8VB32)
- Aspergillus oryzae (strain ATCC 42149 / RIB 40) (Yellow koji mold): aoiQ (Q2U888)
- Geobacillus thermodenitrificans (strain NG80-2): GTNG_3158 (A4IT49)
- Penicillium nalgiovense: ngvE (A0A1V6YVX2)
- Trichoderma harzianum (strain CBS 226.95 / KCTC 16976) (Green mold) (Hypocrea lixii): hznE (A0A2T4A5D4)
- Trichoderma reesei (strain QM6a) (Filamentous fungus) (Hypocrea jecorina): dia5 (G0RVB5)

This is EC 1.5.1.45, FAD reductase [NAD(P)H].
Class: Oxidoreductases (EC 1.-.-.-) > Acting on the CH-NH group of donors (EC 1.5.-.-) > With NAD(+) or NADP(+) as acceptor (EC 1.5.1.-)
Comments:
- This enzyme, isolated from the bacterium Geobacillus thermodenitrificans, participates in the pathway of tryptophan degradation.
- The enzyme is part of a system that also includes a bifunctional riboflavin kinase/FMN adenylyltransferase and EC 1.14.14.8.
- It can reduce either FAD or flavin mononucleotide (FMN) but prefers FAD.
- The enzyme has a slight preference for NADPH as acceptor. cf. EC 1.5.1.37.
